Analysis of Glycosylation in CDG-Ia Fibroblasts by Fluorophore-assisted Carbohydrate Electrophoresis
Analysis of Glycosylation in CDG-Ia Fibroblasts by Fluorophore-assisted Carbohydrate Electrophoresis. Ningguo Gao, et al. J Biol Chem. ;280(18):17901-17909. PMC1282451, F8

A, the normal pathway; B, the CDG-Ia pathway proposed around 1994 (); C, the revised CDG-Ia pathway model based upon diminished GDP-M synthesis, M6P accumulation, and stimulation of OT by M6P to cleave G3M9Gn2-P-P-Dol. Molecules expected to increase in concentration in CDG-Ia are indicatedby larger red lettering, whereas those expected to decrease are indicated by smaller blue lettering. The thickness of the arrows emphasizes relative metabolic flux.
